# C5a-C5a:C8y+*-*+S2a:C2b+O5a-C2b+O5a
KEGG reaction class RC02726 (atom-type changes at the reaction centre, the different atoms and the matched atoms)

Substrate-product pairs:
p-Coumaroyl-CoA / Naringenin chalcone
p-Coumaroyl-CoA / Isoliquiritigenin
Caffeoyl-CoA / Eriodictyol chalcone
Feruloyl-CoA / Homoeriodictyol chalcone
Cinnamoyl-CoA / Pinocembrin chalcone

Reactions:
p-Coumaroyl-CoA + 3 Malonyl-CoA <=> Naringenin chalcone + 4 CoA + 3 CO2 (R01613)
p-Coumaroyl-CoA + 3 Malonyl-CoA + NADPH + H+ <=> Isoliquiritigenin + 4 CoA + 3 CO2 + NADP+ + H2O (R06568)
Cinnamoyl-CoA + 3 Malonyl-CoA <=> Pinocembrin chalcone + 4 CoA + 3 CO2 (R07987)
Caffeoyl-CoA + 3 Malonyl-CoA <=> Eriodictyol chalcone + 4 CoA + 3 CO2 (R07988)
Feruloyl-CoA + 3 Malonyl-CoA <=> Homoeriodictyol chalcone + 4 CoA + 3 CO2 (R07989)

Pathways:
Flavonoid biosynthesis (rn00941)
Metabolic pathways (rn01100)
Biosynthesis of secondary metabolites (rn01110)

Orthologs:
chalcone synthase [EC:2.3.1.74] (K00660)
chalcone reductase (K08243)
